formyl hopane (cpd32729) in ModelSEED biochemistry

formula C35H60O4, charge 0, mass 544.857; SMILES CC(CCC(O)[C@@H](O)[C@@H](O)C=O)C1CC[C@@]2(C)C1CC[C@]1(C)C2CCC2[C@@]3(C)CCCC(C)(C)C3CC[C@]21C; InChIKey UFPXRKFWJPZBAN-MLSRFAMJSA-N

MetaCyc CPD-14524

Formed in:
- (5-D-ribonyl)hopane <=> formyl hopane (rxn44566)
Consumed in:
- L-Glutamate + formyl hopane <=> 2-Oxoglutarate + 35-aminobacteriohopane-32,33,34-triol (rxn41079)
- Donor-H2 + formyl hopane <=> Acceptor + 32,33,34,35-bacteriohopanetetrol (rxn45641)